Aurachin D (cpd07527) in ModelSEED biochemistry

formula C25H33NO, charge 0, mass 363.0; SMILES CC(C)=CCC/C(C)=C/CC/C(C)=C/Cc1c(C)[nH]c2ccccc2c1=O; InChIKey JHMLNOXMSHURLQ-YEFHWUCQSA-N

Synonyms: 2-methyl-3-[(2E,6E)-3,7,11-trimethyl-2,6,10-dodecatrien-1-yl]-4(1H)-quinolinone

KEGG C10641; MetaCyc CPD-15909

Formed in:
- Farnesyldiphosphate + 2-methyl-4-hydroxyquinoline => PPi + Aurachin D (rxn47259)
Consumed in:
- NADPH + O2 + H+ + Aurachin D => H2O + NADP + aurachin-C (rxn40717)
- NADPH + O2 + H+ + Aurachin D => H2O + NADP + 9'-hydroxy-aurachin D (rxn45537)